Causal activity model. Organism: Homo sapiens.

1. molecular sequestering activity, enabled by ERFE [PMID 31800957]
   input: BMP6 [PMID 31800957]
   occurs in: extracellular region [GO_REF:0000024]
   part of: negative regulation of BMP signaling pathway [PMID 31800957]
   directly negatively regulates (-) step 2 (BMP6 cytokine activity) [PMID 31800957]

2. cytokine activity, enabled by BMP6 [GO_REF:0000033]
   input: ACVR2B [PMID 18070108]
   occurs in: extracellular region [PMID 26582087]
   part of: BMP signaling pathway (part of intracellular iron ion homeostasis) [PMID 18436533]
   directly positively regulates (+) step 3 (ACVR2B activin receptor activity, type II) [GO_REF:0000033]

3. activin receptor activity, type II, enabled by ACVR2B [PMID 8395525]
   occurs in: plasma membrane [GO_REF:0000033]
   part of: BMP signaling pathway (part of intracellular iron ion homeostasis) [PMID 8622651]
   directly positively regulates (+) step 4 (ACVR1 activin receptor activity, type I) [PMID 8395525]

4. activin receptor activity, type I, enabled by ACVR1 [PMID 8242742]
   occurs in: plasma membrane [PMID 8242742]
   part of: BMP signaling pathway (part of intracellular iron ion homeostasis) [PMID 12065756]
   directly positively regulates (+) step 7 (SMAD1 DNA-binding transcription factor activity, RNA polymerase II-specific) [PMID 8242742]; step 6 (SMAD5 DNA-binding transcription factor activity, RNA polymerase II-specific) [PMID 8242742]; step 5 (SMAD9 DNA-binding transcription factor activity, RNA polymerase II-specific) [PMID 8242742]

5. DNA-binding transcription factor activity, RNA polymerase II-specific, enabled by SMAD9 [GO_REF:0000033]
   occurs in: nucleus [PMID 19018011]
   part of: BMP signaling pathway (part of intracellular iron ion homeostasis) [PMID 8653785]
   indirectly positively regulates (+) step 8 (HAMP transporter regulator activity) [GO_REF:0000033]

6. DNA-binding transcription factor activity, RNA polymerase II-specific, enabled by SMAD5 [GO_REF:0000033]
   occurs in: nucleus [PMID 9759503]
   part of: BMP signaling pathway (part of intracellular iron ion homeostasis) [GO_REF:0000024]
   indirectly positively regulates (+) step 8 (HAMP transporter regulator activity) [GO_REF:0000033]

7. DNA-binding transcription factor activity, RNA polymerase II-specific, enabled by SMAD1 [GO_REF:0000033, PMID 9389648]
   occurs in: nucleus [PMID 8653785]
   part of: BMP signaling pathway (part of intracellular iron ion homeostasis) [GO_REF:0000024]
   indirectly positively regulates (+) step 8 (HAMP transporter regulator activity) [GO_REF:0000033, PMID 9389648]

8. transporter regulator activity, enabled by HAMP [PMID 29237594]
   occurs in: extracellular region [PMID 37277838]
   part of: intracellular iron ion homeostasis [PMID 15514116]

Gene products: ACVR1, ACVR2B, BMP6, ERFE, HAMP, SMAD1, SMAD5, SMAD9

Model: Hepcidin induction by BMP6 signaling (Human)